Reaction: FADH2 (MNXM1105762) + Iminoaspartate (MNXM1370457) + 2 H(+) (MNXM1) = FAD (MNXM1364149) + L-aspartate (MNXM1364497)
Mass and charge balanced.
Compounds:
- FADH2 (MNXM1105762; chebi:58307), C27H33N9O15P2, charge -2, SMILES CC1=CC2=C(C=C1C)N(C[C@H](O)[C@H](O)[C@H](O)COP(=O)([O-])OP(=O)([O-])OC[C@H]1O[C@@H](N3C=NC4=C3N=CN=C4N)[C@H](O)[C@@H]1O)C1=C(N2)C(=O)NC(=O)N1
- Iminoaspartate (MNXM1370457; seedM:cpd03470), C4H4NO4, charge -1, SMILES [NH3+]C(=CC(=O)[O-])C(=O)[O-]
- H(+) (MNXM1; mnx:PROTON), H, charge 1, SMILES [H+]
- FAD (MNXM1364149; chebi:57692), C27H33N9O15P2, charge 0, SMILES CC1=CC2=C(C=C1C)N(C[C@H](O)[C@H](O)[C@H](O)COP(=O)(O)OP(=O)(O)OC[C@H]1O[C@@H](N3C=NC4=C3N=CN=C4N)[C@H](O)[C@@H]1O)C1=NC(=O)NC(=O)C1=N2
- L-aspartate (MNXM1364497; chebi:29991), C4H6NO4, charge -1, SMILES [NH3+][C@@H](CC(=O)[O-])C(=O)[O-]

The same reaction in each source database:
- ModelSEED: FAD + L-Aspartate = FADH2 + Iminoaspartate

Names: Aspartate oxidase

Source identifiers: ModelSEED rxn05227
MetaNetX MNXR134813
